TRMT1L: innate immunity interactions
Curated in InnateDB. Organism: Homo sapiens.

Complex of 13 interactors (physical association). tandem affinity purification, kidney cell line, PMID 19631370